Compound: Potassium oxybate
KEGG compound C22377

## Properties
Formula: C4H7O3. K
Exact mass: 142.0032
Mol weight: 142.19

## Cross-references
CAS: 57769-01-4
PubChem: 497619737
